Organism: Xylella fastidiosa (strain M12)

Sub-pathway: NH(3) and pyruvate from D-alanine
Step 1 of 1: D-amino acid dehydrogenase, gene dadA (Xfasm12_2000), UniProt B0U4V3, EC 1.4.99.-
  a D-alpha-amino acid + A + H2O = a 2-oxocarboxylate + AH2 + NH4(+) [RHEA:18125]
  Cofactors: FAD
  Function: Oxidative deamination of D-amino acids.

Pathway: D-alanine degradation (amino-acid degradation) in Xylella fastidiosa (strain M12).
